Delavaine A
KEGG compound C08674

[Properties]
- Formula: C38H54N2O11
- Exact mass: 714.3728
- Mol weight: 714.84

[Classification]
- Phytochemical compounds > Alkaloids > Alkaloids derived by amination reactions > Terpenoid alkaloids

[Cross-references]
- CAS: 109291-57-8
- PubChem: 10867
- ChEBI: 4377
- KNApSAcK: C00001630
- NIKKAJI: J671.251G
